Loss of proteins required for interphase microtubule organization from the centrosome
Signed pathway graph from Reactome. Organism: Homo sapiens.
Genes (1): CEP250

cNAP-1 depleted centrosome is a complex of centrosome
CEP250 is released or formed from centrosome